Pathway figure: Chlorophyll biosynthetic pathway in plants
Paper: Chlorophyll Biosynthesis. Expression of a Second Chl I Gene of Magnesium Chelatase in Arabidopsis Supports Only Limited Chlorophyll Synthesis. Heather M. Rissler, et al. Plant Physiol. 2002 Feb;128(2):770-779. PMC148938, F1

Caption: Chlorophyll biosynthetic pathway in plants. A, Mg chelatase catalyzes the insertion of Mg2+ into proto IX at the branch point between heme and chlorophyll biosynthesis. B, The enzyme is comprised of three subunits: CHL I, CHL D, and CHL H.
